Organism: Saccharomyces cerevisiae S288C
Source: YeastPathways SGD 22.5

Reaction steps:
1. GTP + H2O => H+ + formate + 7,8-dihydroneopterin 3'-triphosphate (EC 3.5.4.16)
   enzyme: GTP-cyclohydrolase I, encoded by FOL2 (YGR267C)
2. 7,8-dihydroneopterin 3'-triphosphate + H2O => H+ + 7,8-dihydroneopterin 3'-phosphate + diphosphate (EC 3.6.1.67)
   no enzyme is linked to this step in the database
3. 7,8-dihydroneopterin 3'-phosphate + H2O => 7,8-dihydroneopterin + phosphate (EC 3.6.1)
   no enzyme is linked to this step in the database
4. 7,8-dihydroneopterin => glycolaldehyde + 6-(hydroxymethyl)-7,8-dihydropterin (EC 4.1.2.25)
   enzyme: dihydroneopterin aldolase, encoded by FOL1 (YNL256W)
5. 6-(hydroxymethyl)-7,8-dihydropterin + ATP => H+ + (7,8-dihydropterin-6-yl)methyl diphosphate + AMP (EC 2.7.6.3)
   enzyme: 2-amino-4-hydroxy-6-hydroxymethyldihydropteridine pyrophosphokinase, encoded by FOL1 (YNL256W)

Genes (2): FOL2, FOL1

The pathway described above is: 6-hydroxymethyl-dihydropterin diphosphate biosynthesis I

Identifier: PWY-6147
Pathway class: 6-Hydroxymethyl-Dihydropterin Diphosphate Biosynthesis
Linked pathways: (7,8-dihydropterin-6-yl)methyl diphosphate -> superpathway of tetrahydrofolate biosynthesis and salvage; GTP -> superpathway of guanosine nucleotides de novo biosynthesis II
